Regulon: Fur regulon
Species: Staphylococcus aureus subsp. aureus N315
Database: RegPrecise 3
Biological process: Iron homeostasis
Effector: Iron ion, (Fe2+)
Regulator family: FUR
Regulator locus tag: SA1329
Regulog: Fur - Staphylococcaceae
Regulator type: Transcription factor
Regulation mode: repressor
Size: 50 genes in 20 operons
Method: comparative genomics reconstruction; positions are relative to the first gene's start codon

Regulated operons:
Operon iucB
  Site: AATAAGAATCATTATCATT at -75 (score 5.9)
  iucB (SA1983): putative aerobactin biosynthesis protein, IucA/IucC family
Operon isdH
  Site: ATTGATAATTATTATCAAT at -50 (score 6.7)
  isdH (SA1552): cell surface receptor IsdH for hemoglobin-haptoglobin complexes
Operon isdB
  Site: ATTGATAATGATTATCAGT at -52 (score 6.5)
  isdB (SA0976): cell surface receptor IsdB for hemoglobin-haptoglobin complexes
Operon isdC-isdD-isdE-isdF-srtB-isdG
  Sites: ATTGATAATGGTTATCAAT at -148 (score 6.6); AATGATAATCATTATTATT at -69 (score 6.3)
  isdC (SA0978): iron-regulated surface determinant protein C (Staphylococcaliron-regulated protein D)
  isdD (SA0979): hypothetical protein
  isdE (SA0980): periplasmic binding protein
  isdF (SA0981): iron/heme permease
  srtB (SA0982): sortase, SrtB family
  isdG (SA0983): heme-degrading monooxygenase IsdG (Iron-regulatedsurface determinant isdG) (Iron-responsive surface determinant isdG)(Heme oxygenase)
Operon isdA
  Sites: AATAATAATGATTATCATT at -158 (score 6.3); ATTGATAACCATTATCAAT at -79 (score 6.6)
  isdA (SA0977): iron Transport-associated domain family
Operon ftnA
  Sites: AATTATAATCATTCTCATT at -198 (score 5.7); AATGATATTTATTCTCAAT at -167 (score 5.8); AATTATAATTATTATTATT at -94 (score 5.5)
  ftnA (SA1709): ferritin
Operon fhuD2
  Site: ATTGATAATCATTTTCAAT at -30 (score 6.5)
  fhuD2 (SA2079): ferric hydroxamate binding protein of ABC transporter
Operon fhuA-fhuB-fhuG
  Site: CATGATAATCATTATCAAT at -102 (score 6.2)
  fhuA (SA0602): ferrichrome transport ATP-binding protein FhuA
  fhuB (SA0603): ferrichrome transport permease FhuB
  fhuG (SA0604): ferrichrome transport permease FhuG
Operon feoA-feoB
  Site: AGTGATAATGATTATTATT at -41 (score 6.1)
  feoA (SA2338): putative ferrous iron transport protein A
  feoB (SA2337): ferrous iron transport protein B
Operon efeO-efeB-efeU
  Site: TTTGATAATTATTATCAAC at -157 (score 5.7)
  efeO (SA0331): Ferrous iron transport periplasmic protein EfeO
  efeB (SA0332): Ferrous iron transport peroxidase EfeB
  efeU (SA0333): Ferrous iron transport permease EfeU
Operon citB
  Site: ATTGATAATTATTCTCAAT at -198 (score 6.3)
  citB (SA1184): aconitate hydratase
Operon arlR-arlR-arlS
  Sites: ATTGATAATCATTtTCAAc at -619 (score 5.9); AgTGAgAATCATTgTCAAT at -586 (score 5.5)
  arlR (SA1248): response regulator ArlR
  arlR (SA1247): response regulator ArlR
  arlS (SA1246): signal transduction histidine kinase ArlS
Operon yfmC-yfmD-yfmE
  Site: AATGATAATTGTTATCAAT at -59 (score 6.3)
  yfmC (SA1979): iron(III) dicitrate ABC transporter binding protein
  yfmD (SA1978): iron(III) dicitrate ABC transporter permease component
  yfmE (SA1977): iron(III) dicitrate ABC transporter permease component
Operon trxB
  Site: AATGATAATAATTATCAAT at -110 (score 6.6)
  trxB (SA2162): ferredoxin--NADP reductase
Operon tatA-tatC
  Site: ATTGATAATCATTATCGTT at -67 (score 6.3)
  tatA (SA0335): putative sec-independant protein translocase
  tatC (SA0334): putative sec-independant protein translocase
Operon sstA-sstB-sstC-sstD
  Site: AATGATAATGATTATCATT at -43 (score 6.7)
  sstA (SA0688): putative siderophore ABC transporter permease
  sstB (SA0689): putative siderophore ABC transporter permease
  sstC (SA0690): putative siderophore ABC transporter ATP-binding protein
  sstD (SA0691): putative siderophore ABC transporter
Operon sirA-sirB-sirC
  Sites: ATTGATAATGATTCTCACT at -181 (score 6.1); CGTGATAATGATTCTCATT at -50 (score 5.5)
  sirA (SA0111): siderophore staphylobactin ABC transporter, substrate-binding protein SirA
  sirB (SA0110): siderophore staphylobactin ABC transporter, permease protein SirB
  sirC (SA0109): siderophore staphylobactin ABC transporter, permease protein SirC
Operon sbnA-sbnB-sbnC-sbnD-sbnE-sbnF-sbnG-sbnH-sbnI
  Sites: AATGAGAATCATTATCACG at -199 (score 5.5); AGTGAGAATCATTATCAAT at -68 (score 6.1)
  sbnA (SA0112): Siderophore staphylobactin biosynthesis protein SbnA
  sbnB (SA0113): Siderophore staphylobactin biosynthesis protein SbnB
  sbnC (SA0114): Siderophore staphylobactin biosynthesis protein SbnC
  sbnD (SA0115): Siderophore staphylobactin biosynthesis protein SbnD
  sbnE (SA0116): Siderophore staphylobactin biosynthesis protein SbnE
  sbnF (SA0117): Siderophore staphylobactin biosynthesis protein SbnF
  sbnG (SA0118): Siderophore staphylobactin biosynthesis protein SbnG
  sbnH (SA0119): Siderophore staphylobactin biosynthesis protein SbnH
  sbnI (SA0120): Siderophore staphylobactin biosynthesis protein SbnI
Operon SA1982-iucC-SA1980
  Site: AATGATAATGATTCTTATT at -45 (score 5.9)
  SA1982: putative permease of the major facilitator superfamily
  iucC (SA1981): putative aerobactin biosynthesis protein, IucA/IucC family
  SA1980: putative amino acid racemase
Operon SA0757
  Site: ATTGAGAAGTATTATCATT at -41 (score 5.6)
  SA0757: putative NAD(P)H nitroreductase
